RAD2 (SGD:S000003490)
Organism: Saccharomyces cerevisiae S288C
Type: Gene Ontology causal activity model

Annotated activities:
- RAD2 acts in transcription by RNA polymerase II [PMID 12110180]
- RAD2 acts in nucleotide-excision repair [PMID 7926735]
- RAD2 has single-stranded DNA endonuclease activity [PMID 8247134]
Other statements:
- RAD2 (part of nucleotide-excision repair factor 3 complex) [PMID 8855246]